cis-keto-meroacyl-pks13 (cpd28469) in ModelSEED biochemistry

formula C60H115O2R, charge 0; SMILES *C(=O)CCCCCCCCCCCCCCCCCCCC1CC1CCCCCCCCCCCCCCCCC(=O)C(C)CCCCCCCCCCCCCCCCCC

MetaCyc cis-keto-meroacyl-pks13

Formed in:
- H+ + 2-carboxyl-cerotoyl-CoA + CPD1G-360 <=> CoA + AMP + 2-carboxyl-cerotoyl-pks13 + cis-keto-meroacyl-pks13 (rxn26615, EC 2.1.1.-)
Consumed in:
- cis-keto-meroacyl-pks13 <=> cis-keto-meroacyl-pks13-ks (rxn26709, EC 2.1.1.-)